# citryl-CoA synthetase small subunit
KEGG ortholog K15233
Symbol: ccsB

[Reactions catalysed]
- ATP + Citrate + CoA <=> ADP + Orthophosphate + (3S)-Citryl-CoA (R01322)

[Pathways]
- Carbon fixation pathways in prokaryotes (map00720)
- Metabolic pathways (map01100)
- Microbial metabolism in diverse environments (map01120)
- Carbon metabolism (map01200)

[Modules]
- Reductive citrate cycle (Arnon-Buchanan cycle) (M00173)

[References]
- Aoshima M et al. A novel enzyme, citryl-CoA synthetase, catalysing the first step of the citrate cleavage reaction in Hydrogenobacter thermophilus TK-6. Mol Microbiol 52:751-61 (2004) doi:10.1111/j.1365-2958.2004.04009.x
- Aoshima M et al. A novel enzyme, citryl-CoA lyase, catalysing the second step of the citrate cleavage reaction in Hydrogenobacter thermophilus TK-6. Mol Microbiol 52:763-70 (2004) doi:10.1111/j.1365-2958.2004.04010.x
